zfpm1 (ZFIN:ZDB-GENE-050419-238)
GO-CAM causal activity model. Organism: Danio rerio.

Annotated activities:
- zfpm1 acts causally upstream of or within heart looping [PMID 16316643]
- zfpm1 acts causally upstream of or within heart development [PMID 23836893]
- zfpm1 acts causally upstream of or within hemopoiesis [PMID 18250154]
- zfpm1 has protein binding [PMID 16316643]